Candidate Homo sapiens genes, from OCR of the figure and alias matching: MOG, SLC26A3, TNFRSF8

Caption: Proteomics based network model showing differential expression of proteins in canonical cancer pathways and the intricate involvement of Meq, via hypothesized CD30-NF-κB-Meq pathway. Canonical Network model of proteome data using differential proteomic expression (CD30hi compared to CD30lo) mapped against cancer specific KEGG pathway “Pathways in cancer” and further modified by adding published Meq interaction and hypothesized Meq-CD30-NF-κB-Meq pathway. Light black solid lines indicate direct interaction, dotted lines indicate indirect interaction. Red dotted lines indicate our hypothesized CD30-NF-κB-Meq pathway. Literature based Meq interacting proteins are indicated by dark black lines originating from Meq.
Paper: Nuclear Factor kappa B is central to Marek’s Disease herpesvirus induced neoplastic transformation of CD30 expressing lymphocytes in-vivo. Shyamesh Kumar, et al. BMC Syst Biol. 2012;6:123-123. PMC3472249, F1
Pathway figure: Proteomics based network model showing differential expression of proteins in canonical cancer pathways and the intricate involvement of Meq, via hypothesized CD30-NFKB-Meq pathway
